LRG1 expression
The critical role of LRG1 in pathological fibrosis. Tianxiang Yang, et al. J Mol Med (Berl). 2025 Oct 10;103(11-12). PMC12675565, F2

Regulation of LRG1 expression. Schematic overview of the regulatory processes influencing LRG1 expression at transcriptional and post-transcriptional stages. Pro-inflammatory signals, including cytokines and bacteria-derived LPS, drive LRG1 expression in a cell- and context-specific manner. TGF-β, PPARβ/δ, and ELK4 also enhance LRG1 expression. Mechanical forces activate LRG1 through the FAK/ERK/ELK1 pathway, while hypoxia may induce LRG1 expression via HIF-1α binding elements in the LRG1 promoter. Non-coding RNAs also play a role in LRG1 regulation. The lncRNA TUG1 facilitates LRG1 transcription. The miRNA can regulate LRG1 gene expression at both the level of mRNA stability by accelerating mRNA degradation and the level of protein translation or degrading the polypeptides through binding complementarily to the 3’UTR of the LRG1 mRNA. Finally, LRG1 protein undergoes cell- and function-specific glycosylation before being secreted into the extracellular space. LPS: Lipopolysaccharide. NFkB: Nuclear factor kappa-light-chain-enhancer of activated B cells. OSM: Oncostatin M. Created with BioRender.com

Candidate Homo sapiens genes, from OCR of the figure and alias matching: IL33, OSM, ELK4, STAT3, FOSL1, TUG1, LRG1, ELK1
